Pathway figure: Death receptor 5 (DR5)-mediated extrinsic apoptotic pathway
Paper: Involvement of Intracellular Cholesterol in Temozolomide-Induced Glioblastoma Cell Death. Yutaro YAMAMOTO, et al. Neurol Med Chir (Tokyo). 2018 Jul;58(7):296-302. PMC6048351, Fig. 2
Automatic matches of the figure's words to Homo sapiens gene names (unchecked): CASP10, CASP3, CASP9, CASP8, CASP4, CASP7, TNFSF10, CASP12, CASP14, CASP2, CASP5, CASP6, FADD, CASP1, TNFRSF10B

Caption: Death receptor 5 (DR5)-mediated extrinsic apoptotic pathway. See text for details. Apo2L: Apo-2 ligand, TRAIL: tumor necrosis factor-related apoptosis-inducing ligand, FADD: Fas-associated death domain, DISC: death-inducing signaling complex.
